Organism: Pseudomonas aeruginosa PAO1
Location: Cytoplasmic
General function: carbohydrate metabolic process, glycerol-3-phosphate metabolic process
Specific function: phosphotransferase activity, alcohol group as acceptor, glycerol kinase activity

Protein: probable carbohydrate kinase (PA3579)